EC 1.1.1.306: S-(hydroxymethyl)mycothiol dehydrogenase (BRENDA)
Reaction: S-(hydroxymethyl)mycothiol + NAD+ = S-formylmycothiol + NADH + H+
Class: Oxidoreductases > Acting on the CH-OH group of donors > With NAD+ or NADP+ as acceptor
Synonyms: EC 1.2.1.66, FD-FA1DH, glutathione-independent formaldehyde dehydrogenase, MD-FALDH, mFADH, MSH-dependent formaldehyde dehydrogenase, mycothiol-dependent formaldehyde dehydrogenase, NAD/factor-dependent formaldehyde dehydrogenase
BRENDA pathways: ethanol fermentation; propanol degradation
KEGG pathways: Biosynthesis of secondary metabolites; Butanoate metabolism; Fatty acid degradation; Glycolysis / Gluconeogenesis; Microbial metabolism in diverse environments; Propanoate metabolism; Pyruvate metabolism
MetaCyc pathways: (S)-propane-1,2-diol degradation; acetaldehyde biosynthesis I; acetylene degradation (anaerobic); butanol and isobutanol biosynthesis (engineered); ethanol degradation I; ethanol degradation II; ethanolamine utilization; formaldehyde oxidation III (mycothiol-dependent); formaldehyde oxidation V (bacillithiol-dependent); heterolactic fermentation; mixed acid fermentation; pyruvate fermentation to butanol I; pyruvate fermentation to butanol II (engineered); pyruvate fermentation to ethanol I; pyruvate fermentation to ethanol II; pyruvate fermentation to ethanol III; pyruvate fermentation to hexanol (engineered); superpathway of fermentation (Chlamydomonas reinhardtii)

Protein:
- Amycolatopsis methanolica, Rhodococcus erythropolis, Mycolicibacterium smegmatis, Mycolicibacterium smegmatis mc2, Nocardia sp., Nocardia sp. NRRL 5646, Rhodococcus erythropolis N9T-4 [Misset-Smits 1997, Norin 1997, Van Ophem 1992, Vogt 2003, Lee 2007, Yoshida 2011]

Natural substrates and products:
- formaldehyde + 1-O-(2'-[N-acetyl-L-cysteinyl]amido-2'-deoxy-alpha-D-glucopyranosyl)-D-myo-inositol + NAD+ -> S-formylmycothiol + NADH; Rhodococcus erythropolis, Amycolatopsis methanolica [Misset-Smits 1997, Norin 1997, Van Ophem 1992]
- S-(hydroxymethyl)mycothiol + NAD+ -> S-formylmycothiol + NADH + H+; Rhodococcus erythropolis, Rhodococcus erythropolis N9T-4 [Yoshida 2011]

Substrates and products:
- 1-butanol + NAD+ -> n-butanal + NADH; Amycolatopsis methanolica [Van Ophem 1992]
- 1-hexanol + NAD+ <=> hexanal + NADH + H+; Amycolatopsis methanolica [Van Ophem 1992]
- 1-octanol + NAD+ <=> octanal + NADH + H+; Amycolatopsis methanolica [Van Ophem 1992]
- 1-pentanol + NAD+ <=> pentanal + NADH + H+; Amycolatopsis methanolica [Van Ophem 1992]
- 1-propanol + NAD+ <=> propanal + NADH + H+; Amycolatopsis methanolica [Van Ophem 1992]
- 12-hydroxydodecanoic acid + NADH -> ? + NAD+; Amycolatopsis methanolica [Van Ophem 1992]
- ethanol + NAD+ <=> ethanal + NADH + H+; Amycolatopsis methanolica [Van Ophem 1992]
- mycothiol + NAD+ -> ? + NADH + H+; Nocardia sp., Nocardia sp. NRRL 5646 [Lee 2007]
- S-hydroxymethylmycothiol + NAD+ -> formic acid + mycothiol + NADH + ? (rapid-equilibrium ordered mechanism); Mycolicibacterium smegmatis, Mycolicibacterium smegmatis mc2 [Vogt 2003]
- S-nitrosomycothiol + NADH -> ? (decomposition with a sequential mechanism, enzyme reduces the nitroso group to the oxidation level of nitroxyl); Mycolicibacterium smegmatis, Mycolicibacterium smegmatis mc2 [Vogt 2003]

Cofactors:
- 1-O-(2'-[N-acetyl-L-cysteinyl]amido-2'-deoxy-alpha-D-glucopyranosyl)-D-myo-inositol (high specificity for mycothiol); Rhodococcus erythropolis, Amycolatopsis methanolica [Misset-Smits 1997]
- 1-O-(2'-[N-acetyl-L-cysteinyl]amido-2'-deoxy-alpha-D-glucopyranosyl)-D-myo-inositol (mycothiol); Rhodococcus erythropolis, Amycolatopsis methanolica [Misset-Smits 1997, Norin 1997]
- NAD+; Rhodococcus erythropolis, Amycolatopsis methanolica, Mycolicibacterium smegmatis, Nocardia sp. [Misset-Smits 1997, Norin 1997, Van Ophem 1992, Vogt 2003, Lee 2007, Yoshida 2011]

Metals and ions:
- Zn2+ (6 atoms Zn/enzyme molecule); Amycolatopsis methanolica [Van Ophem 1992]

Activators (+):
- factor (unidentified factor that is required for maximal activity with formaldehyde as substrate, only 4% activity in its absence, oxidation of alcohols do not require the factor); Amycolatopsis methanolica [Van Ophem 1992]
- formaldehyde; Nocardia sp. [Lee 2007]
- methanol (can replace an unidentified activating factor); Amycolatopsis methanolica [Van Ophem 1992]

Inhibitors (-):
- 1,10-phenanthroline (80% inhibition at 5 mM); Amycolatopsis methanolica [Van Ophem 1992]
- 2-(cyclohexylamino)ethanesulfonic acid-NaOH (25 mM at pH 9.0: 80% of the activity compared to 0.1 M diphosphate, pH 9.0); Amycolatopsis methanolica [Van Ophem 1992]
- acetaldehyde; Amycolatopsis methanolica [Misset-Smits 1997]
- acetaldehyde (15% inhibition at 1 mM); Amycolatopsis methanolica [Van Ophem 1992]
- Cu2+ (complete inhibition at 1 mM); Amycolatopsis methanolica [Van Ophem 1992]
- glycine-NaOH (100 mM at pH 9.0: 40% of the activity compared to 0.1 M diphosphate, pH 9.0); Amycolatopsis methanolica [Van Ophem 1992]
- Hg2+ (complete inhibition at 0.1 mM); Amycolatopsis methanolica [Van Ophem 1992]
- KCN (55% inhibition at 2 mM); Amycolatopsis methanolica [Van Ophem 1992]
- Na2B4O7-HCl (100 mM at pH 9.0: no activity); Amycolatopsis methanolica [Van Ophem 1992]
- Tris-HCl (50 mM at pH 9.0: 80% of the activity compared to 0.1 M diphosphate, pH 9.0); Amycolatopsis methanolica [Van Ophem 1992]

KM:
- 0.0173 mM for mycothiol (pH 8.7, 30°C); Mycolicibacterium smegmatis [Vogt 2003]
- 0.354 mM for NAD+ (pH 8.7, 30°C); Mycolicibacterium smegmatis [Vogt 2003]
- 1.2 mM for 1-Octanol; Amycolatopsis methanolica [Van Ophem 1992]
- 1.7 mM for 12-Hydroxydodecanoic acid; Amycolatopsis methanolica [Van Ophem 1992]
- 26.5 mM for 1-Pentanol; Amycolatopsis methanolica [Van Ophem 1992]
- 3.4 mM for 1-Hexanol; Amycolatopsis methanolica [Van Ophem 1992]
- 324 mM for 1-propanol; Amycolatopsis methanolica [Van Ophem 1992]
- 343 mM for ethanol; Amycolatopsis methanolica [Van Ophem 1992]
- 84 mM for 1-butanol; Amycolatopsis methanolica [Van Ophem 1992]
- 9.6 mM for formaldehyde; Amycolatopsis methanolica [Van Ophem 1992]

Specific activity:
- 0.03 µmol/min/mg (cell free extract, in the absence of an unknown activating factor); Amycolatopsis methanolica [Van Ophem 1992]
- 0.08 µmol/min/mg (cell free extract, in the presence of an unknown activating factor); Amycolatopsis methanolica [Van Ophem 1992]
- 0.23 µmol/min/mg; Amycolatopsis methanolica [Misset-Smits 1997]
- 15 µmol/min/mg (substrate: formaldehyde); Amycolatopsis methanolica [Van Ophem 1992]
- 22.64 µmol/min/mg; Mycolicibacterium smegmatis [Vogt 2003]
- 6.9 µmol/min/mg (substrate: ethanol); Amycolatopsis methanolica [Van Ophem 1992]

Function:
- metabolism (the organism has three distinct formaldehyde oxidation systems, the methlotrophhic oxidoreductase mycothiol-dependent formaldehyde dehydroganse is not a key enzyme invovled in oligotrophic growth); Rhodococcus erythropolis [Yoshida 2011]

Expression:
- the gene encoding the enzyme is not induced under oligotrophic conditions; Rhodococcus erythropolis [Yoshida 2011]
- up-regulated (formaldehyde, added to the medium, induces the enzyme expression by 10fold); Rhodococcus erythropolis [Yoshida 2011]

Source tissue:
- cell culture; Rhodococcus erythropolis, Amycolatopsis methanolica, Mycolicibacterium smegmatis [Misset-Smits 1997, Norin 1997, Vogt 2003]
- cell culture (induction of enzyme and factor synthesis only if cells grown in methanol-containing medium); Amycolatopsis methanolica [Van Ophem 1992]

Subunits:
- x * 38263, electrospray mass spectrometry; Mycolicibacterium smegmatis [Vogt 2003]
- trimer (3 * 40000, SDS-PAGE); Amycolatopsis methanolica [Van Ophem 1992]

Molecular weight:
- 120000 Da (gel filtration); Amycolatopsis methanolica [Van Ophem 1992]
- 38263 Da (x * 38263, electrospray mass spectrometry); Mycolicibacterium smegmatis [Vogt 2003]
- 40000 Da (3 * 40000, SDS-PAGE); Amycolatopsis methanolica [Van Ophem 1992]

pH optimum:
- 10.2 (alcohols as substrates); Amycolatopsis methanolica [Van Ophem 1992]
- 7 (assay at); Rhodococcus erythropolis [Yoshida 2011]
- 8-9.5 (optimal in Na-diphosphate buffer, buffers containing amino groups give poor activity, possibly because of Schiff base formation with formaldehyde); Mycolicibacterium smegmatis [Vogt 2003]
- 9 (formaldehyde as substrate); Amycolatopsis methanolica [Van Ophem 1992]

Temperature optimum:
- 30 °C (assay at); Rhodococcus erythropolis [Yoshida 2011]

Cloning:
- mFADH genetic organization, overview; Rhodococcus erythropolis [Yoshida 2011]

Purification:
- to homogeneity; Amycolatopsis methanolica [Van Ophem 1992]

Application:
- thiol formation and detection of MSH-dependent formaldehyde dehydrogenase activity in cell extracts are relevant to the possible modulation of nitric oxide toxicity generated by strain NRRL 5646; Nocardia sp. [Lee 2007]

Names used:
- FD-FA1DH; Amycolatopsis methanolica [Van Ophem 1992]
- mFADH; Rhodococcus erythropolis [Yoshida 2011]
- MSH-dependent formaldehyde dehydrogenase; Mycolicibacterium smegmatis, Nocardia sp. [Vogt 2003, Lee 2007]
- mycothiol-dependent formaldehyde dehydrogenase; Rhodococcus erythropolis [Yoshida 2011]

References:
[Misset-Smits 1997] Misset-Smits, M.; van Ophem, P.W.; Sakuda, S.; Duine, J.A. Mycothiol, 1-O-(2'-[N-acwtyl-L-cysteinyl]amido-2'-deoxy-alpha-D-glucopyranosyl)-D-myo-inositol, is the factor of NAD/factor-dependent formaldehyde dehydrogenase (1997), FEBS Lett., 409, 221-222.
[Norin 1997] Norin, A.; van Ophem, P.W.; Piersma, S.R.; Persson, B.; Duine, J.A.; Jörnvall, H. Mycothiol-dependent formaldehyde dehydrogenase, a prokaryotic medium-chain dehydrogenase/reductase, phylogenetically links different eukaroytic alcohol dehydrogenases. Primary structure, conformational modelling and functional correlations (1997), Eur. J. Biochem., 248, 282-289.
[Van Ophem 1992] Van Ophem, P.W.; Van Beeumen, J.; Duine, J.A. NAD-linked, factor-dependent formaldehyde dehydrogenase or trimeric, zinc-containing, long-chain alcohol dehydrogenase from Amycolatopsis methanolica (1992), Eur. J. Biochem., 206, 511-518.
[Vogt 2003] Vogt, R.N.; Steenkamp, D.J.; Zheng, R.; Blanchard, J.S. The metabolism of nitrosothiols in the Mycobacteria: identification and characterization of S-nitrosomycothiol reductase (2003), Biochem. J., 374, 657-666.
[Lee 2007] Lee, S.; Bergeron, H.; Lau, P.C.; Rosazza, J.P. Thiols in nitric oxide synthase-containing Nocardia sp. strain NRRL 5646 (2007), Appl. Environ. Microbiol., 73, 3095-3097.
[Yoshida 2011] Yoshida, N.; Hayasaki, T.; Takagi, H. Gene expression analysis of methylotrophic oxidoreductases involved in the oligotrophic growth of Rhodococcus erythropolis N9T-4 (2011), Biosci. Biotechnol. Biochem., 75, 123-127.